# Chlormethine (INN)
KEGG drug D07671
Also called: Mechlorethamine

## Properties
  Formula: C5H11Cl2N
  Exact mass: 155.0269
  Mol weight: 156.05

## Efficacy
  Antineoplastic, Alkylating agent

## Targets
  DNA

## Interactions
  Drug interaction

## Class
  Antineoplastic
  DG01677  Alkylating agent
  DG01678  Nitrogen mustard analog

## Classification
  Anatomical Therapeutic Chemical (ATC) classification > L ANTINEOPLASTIC AND IMMUNOMODULATING AGENTS > L01 ANTINEOPLASTIC AGENTS > L01A ALKYLATING AGENTS > L01AA Nitrogen mustard analogues > L01AA05 Chlormethine
  Drug groups > Antineoplastic > DG01677  Alkylating agent > DG01678  Nitrogen mustard analog > DG00677  Chlormethine
  New drug approvals in Europe [br08329.html] > European public assessment reports (EPAR) authorised medicine

## Comment
  nitrogen mustards
  Same as: C07115
  ATC code: L01AA05
  Chemical structure group: DG00677
  Product (DG00677): D04872<US>

## Cross-references
  CAS: 51-75-2
  PubChem: 51091973
  ChEBI: 28925
  LigandBox: D07671
  NIKKAJI: J2.305A
